PUF60 (poly-U binding splicing factor 60KDa)
Signalling relations curated in SPIKE. Organism: Homo sapiens.

- Upstream: PRKN inhibits (-) PUF60 by ubiquitination [Morris 2010, PMID 20418918]
- Downstream: PUF60 inhibits (-) MYC by transcription regulation [Hsiao 2010, PMID 20420426]
- Downstream: PUF60 inhibits (-) FUBP1 by physical interaction [Liu 2001, PMID 11239393] [Hsiao 2010, PMID 20420426]
- Interacts with: SRSF11 (IP) [PMID 17353931]; PDIA2 (IP) [PMID 17353931]; FHL2 (Y2H) [PMID 18255255]; G3BP1 (IP) [PMID 17353931]; SAP30BP (Y2H) [PMID 16189514]; ZBP1 (IP) [PMID 17353931]; OLA1 (IP) [PMID 17353931]; HNRNPC (IP) [PMID 17353931]; PABPC4 (IP) [PMID 17353931]; IGF2BP1 (IP) [PMID 17353931]; PPP1R16A (Y2H) [PMID 16169070]; HNRNPA3 (IP) [PMID 17353931]; HNRNPL (IP) [PMID 17353931]; P4HB (IP) [PMID 17353931]; CHD3 (Y2H) [PMID 16169070]; KHSRP (IP) [PMID 17353931]; SYNCRIP (IP) [PMID 17353931]; AKAP9 (IP) [PMID 17353931]; STOM (IP) [PMID 17353931]; RNPS1 (IP) [PMID 17353931]; VIM (Y2H) [PMID 16169070]; UGP2 (IP) [PMID 17353931]; SF3A3 (IP) [PMID 17353931]; YWHAG [PMID 15324660]; EWSR1 (IP) [PMID 17353931]
- Interacts with: SF3B1 (IP) [PMID 17353931]; MOV10 (IP) [PMID 17353931]; DST (IP) [PMID 17353931]; PUF60 (Y2H) [PMID 16189514]; PUF60 (Y2H) [PMID 16189514]; DDX3X (IP) [PMID 17353931]; ILK (IP) [PMID 17353931]; IGF2BP2 (IP) [PMID 17353931]; PABPC1 (IP) [PMID 17353931]; CD2BP2 (IP) [PMID 17353931]; SPPL3 (IP) [PMID 17353931]; SIGLEC7 (IP) [PMID 17353931]; SARS2 (IP) [PMID 17353931]; BORCS5 (Y2H) [PMID 16189514]; MRM3 (IP) [PMID 17353931]; ELAC2 (IP) [PMID 17353931]; U2AF2 (IP) [PMID 16189514, 17353931]; CD101 (Y2H) [PMID 16169070]; IGF2BP3 (IP) [PMID 17353931]; TTN (IP) [PMID 17353931]; PCBP1 (Y2H) [PMID 16713569]; SSB (IP) [PMID 17353931]; RO60 (IP) [PMID 17353931]